Caption: This model illustrates how SA inhibits hypocotyl elongation in the dark via lipid peroxidation (LPO) and 1O2 production. SA-induced LPO triggers a burst of 1O2, activating EX1-dependent (EX*) retrograde signaling (RS), which inhibits auxin-mediated hypocotyl elongation. In the absence of SA, auxin promotes hypocotyl elongation by inducing SAURs (e.g., SAUR19 and SAUR63), which inhibit PP2C.D family phosphatases. This inhibition prevents the dephosphorylation of the penultimate Thr947 residue on PM AHA 2, maintaining their activity. Active H+-ATPases, including AHA2, pump protons into the apoplast, lowering apoplastic pH, which loosens the cell wall by activating Expansins. In addition, the increased PM potential facilitates K+ uptake via inward-rectifying K+ channels. The resulting K+ accumulation promotes water uptake, increasing turgor pressure, which is required for cell wall expansion and elongation (96). Under SA treatment, NPR1 maintains the expression of auxin-related genes, including SAURs and EXPs, either by antagonizing EX1-mediated RS or through an unknown mechanism. In npr1 mutants, SA-induced LPO leads to elevated 1O2 and altered expression of detoxification genes, amplifying EX1-dependent signaling and further repressing auxin-responsive genes, resulting in reduced hypocotyl elongation. A similar, although weaker, repression is observed in WT plants. In the absence of EX1, this signaling pathway is disrupted, allowing partial restoration of auxin-responsive gene expression and rescuing hypocotyl elongation in npr1 mutants grown in the dark. Created in BioRender. Qi, S. (2025) https://BioRender.com/tvjb4lw
Paper: Salicylic acid and ROS signaling modulate hypocotyl elongation in darkness via NPR1 and EX1. Mengshuang Li, et al. Sci Adv. 2025 Oct 31;11(44). PMC12577707, F7
Pathway figure: Proposed working model of SA impact on hypocotyl elongation in the dark
